RASSF1 (Homo sapiens): relations recorded in Comparative Toxicogenomics Database
Pathway Commons computed the links between genes from records about chemicals. Many just mean that two genes share a chemical or a treatment in the cited papers.

RASSF1 changes the state of BAX [PMID 21880625]; CASP3 [PMID 21880625].
RASSF1 controls expression of CDKN1A [PMID 21880625].
RASSF1 has its expression controlled by INS [PMID 28628672].
RASSF1 is affected by 2-methylcholine [PMID 21179406]; 3-isobutyl-1-methyl-7H-xanthine [PMID 28628672]; 5-aza-2'-deoxycytidine [PMID 16613325, 17019711, 17526942, 17571247, 17641842, 17671114 and 12 more]; ABT-737 [PMID 21880625]; Arsenic [PMID 15987713, 25304211]; Arsenic Trioxide [PMID 16613325, 20079060]; CGP 52608 [PMID 28238834]; Delta(9)-tetrahydrocannabinol [PMID 29691375]; N(alpha)-methyl-L-tryptophan [PMID 31054353]; Resveratrol [PMID 23557933]; Selenium [PMID 19244175]; Vitamin E [PMID 19244175]; aflatoxin B1 [PMID 19770486, 22100608, 27153756]; aristolochic acid A [PMID 33212167]; asbestos [PMID 15911247]; atrazine [PMID 22378314]; benzo[a]pyrene [PMID 27901495]; benzophenanthridine [PMID 23117580]; bisphenol A [PMID 28628672, 29275510, 32636712]; cadmium atom [PMID 17938735]; cadmium dichloride [PMID 17938735]; cisplatin [PMID 21791302, 27392435, 27594783]; crocidolite asbestos [PMID 17331233, 18687144]; cyclosporin A [PMID 20106945, 25562108]; dexamethasone [PMID 28628672].
RASSF1 is affected by diazinon [PMID 22964155]; doxorubicin [PMID 29803840]; ethyl methanesulfonate [PMID 23649840]; folic acid [PMID 28752528]; hydrogen chloride [PMID 15046208]; indometacin [PMID 28628672]; menadione [PMID 20044591]; methyl methanesulfonate [PMID 23649840]; methylmercury chloride [PMID 23458150, 28001369]; panobinostat [PMID 21791302]; paracetamol [PMID 22230336, 29067470, 33387578]; paraquat [PMID 35182771]; picoxystrobin [PMID 33512557]; procainamide [PMID 17938735]; quercetin [PMID 21632981]; silicon dioxide [PMID 25351596]; sodium arsenite [PMID 12634122, 28589171, 29361514]; sunitinib [PMID 31533062]; trichostatin A [PMID 17019711, 18819746]; urethane [PMID 28818685]; valproic acid [PMID 25979313]; zearalenone [PMID 28965971].
RASSF1 is in a complex with RORA.